Glucosamine 6-phosphate N-acetyltransferase (gene GNPNAT1, UniProt Q96EK6, HMDBP00052, locus 14q22.1); also called Phosphoglucosamine acetylase, Phosphoglucosamine transacetylase

Organism: Homo sapiens
Type: enzyme
EC: 2.3.1.4
Location: Golgi apparatus membrane; Peripheral membrane protein; Peripheral membrane protein; Endosome membrane
General function: Involved in N-acetyltransferase activity
Domains: Acetyltransf_1 (PF00583)

Reactions:
reaction R02058 (experimental data)

Pathways:
2-Hydroxyglutric Aciduria (D And L Form) (SMP00136); 4-Hydroxybutyric Aciduria/Succinic Semialdehyde Dehydrogenase Deficiency (SMP00243); Amino sugar and nucleotide sugar metabolism (map00520); Amino Sugar Metabolism (SMP00045); G(M2)-Gangliosidosis: Variant B, Tay-sachs disease (SMP00534); Glutamate Metabolism (SMP00072); Homocarnosinosis (SMP00385); Hyperinsulinism-Hyperammonemia Syndrome (SMP00339); Salla Disease/Infantile Sialic Acid Storage Disease (SMP00240); Sialuria or French Type Sialuria (SMP00216); Succinic semialdehyde dehydrogenase deficiency (SMP00567); Tay-Sachs Disease (SMP00390); UDP-N-acetyl-alpha-D-glucosamine biosynthesis

Associated metabolites:
Glucosamine 6-phosphate; N-Acetyl-D-Glucosamine 6-Phosphate; Acetyl-CoA; Coenzyme A

Gene Ontology:
Biological process: liver development; dolichol-linked oligosaccharide biosynthetic process; post-translational protein modification; protein N-linked glycosylation via asparagine; glucosamine metabolic process; UDP-N-acetylglucosamine biosynthetic process; N-acetylglucosamine metabolic process
Cellular component: cytosol; Golgi membrane; endosome membrane; late endosome; endoplasmic reticulum-Golgi intermediate compartment
Function: catalytic activity; n-acetyltransferase activity; transferase activity; transferase activity, transferring acyl groups other than amino-acyl groups; transferase activity, transferring acyl groups; acetyltransferase activity; acyltransferase activity
Molecular function: glucosamine 6-phosphate N-acetyltransferase activity; monosaccharide binding
Process: metabolic process

References:
PMID 14702039, PMID 15489334, PMID 18675810, PMID 18601654